Slc1a2: innate immunity interactions
Curated in InnateDB. Organism: Mus musculus.

- Stat4 interacts with Slc1a2 (transcriptional regulation; Slc1a2 dna). chromatin immunoprecipitation array, CD4-positive helper T cell, PMID 19710469